Reaction: NAD+ + 2-Methylbenzyl alcohol <-> NADH + H+ + 2-Methylbenzaldehyde (SABIO-RK)
Pathways: Degradation of aromatic compounds; Metabolic pathways; Microbial metabolism in diverse environments; Toluene degradation; Xylene degradation
KEGG Reaction: R05348